L-tryptophan biosynthesis in Rhizobium rhizogenes (strain K84 / ATCC BAA-868) (Agrobacterium radiobacter)

Class: Amino-acid biosynthesis

Sub-pathway: L-tryptophan from chorismate
Step 2 of 5: Anthranilate phosphoribosyltransferase, gene trpD (Arad_2437), UniProt B9JFD7, EC 2.4.2.18
  N-(5-phospho-beta-D-ribosyl)anthranilate + diphosphate = 5-phospho-alpha-D-ribose 1-diphosphate + anthranilate [RHEA:11768]
  Cofactors: Mg(2+)
  Evidence for the pathway: by sequence model
Step 3 of 5: N-(5'-phosphoribosyl)anthranilate isomerase, gene trpF (Arad_0024), UniProt B9JG42, EC 5.3.1.24
  N-(5-phospho-beta-D-ribosyl)anthranilate = 1-(2-carboxyphenylamino)-1-deoxy-D-ribulose 5-phosphate [RHEA:21540]
  Evidence for the pathway: by sequence model
Step 4 of 5: Indole-3-glycerol phosphate synthase, gene trpC (Arad_2438), UniProt B9JFD8, EC 4.1.1.48
  1-(2-carboxyphenylamino)-1-deoxy-D-ribulose 5-phosphate + H(+) = (1S,2R)-1-C-(indol-3-yl)glycerol 3-phosphate + CO2 + H2O [RHEA:23476]
  Evidence for the pathway: by sequence model
Step 5 of 5: Tryptophan synthase alpha chain, gene trpA (Arad_0028), UniProt B9JG44, EC 4.2.1.20
  (1S,2R)-1-C-(indol-3-yl)glycerol 3-phosphate + L-serine = D-glyceraldehyde 3-phosphate + L-tryptophan + H2O [RHEA:10532]
  Function: The alpha subunit is responsible for the aldol cleavage of indoleglycerol phosphate to indole and glyceraldehyde 3-phosphate.
  Evidence for the pathway: by sequence model
Step 5 of 5: Tryptophan synthase beta chain, gene trpB (Arad_0026), UniProt B9JG43, EC 4.2.1.20
  (1S,2R)-1-C-(indol-3-yl)glycerol 3-phosphate + L-serine = D-glyceraldehyde 3-phosphate + L-tryptophan + H2O [RHEA:10532]
  Cofactors: pyridoxal 5'-phosphate
  Evidence for the pathway: by sequence model
